Organism: Homo sapiens

Regulation collected from pathway and interaction resources:
- Signalling regulators without a cited paper, each activates [this gene product]: TNNI3K [PhosphoNetworks, Wang]
- AR (Androgen receptor) regulates transcription of [this gene product] [HTRIdb; PMID 20610535]
- FOXP3 (Forkhead box protein P3) regulates transcription of [this gene product] [HTRIdb; PMID 20554955]
- Binding partners, no direction known: CDC73 [HPRD, SPIKE; PMID 16169070]; RASA1 [HPRD, Lit-BM-17, SPIKE; PMID 10571081, 8798684, 16189514]; S100A1 [HPRD, SPIKE; PMID 9883272, 16189514]; S100B [HPRD, SPIKE; PMID 9883272, 16189514]; TJP1 [DOMINO, SPIKE; PMID 16944923, 17145710]

Intercellular roles and location: intracellular

Target: ANXA6
Identifier: P08133
Protein name: Annexin A6